Binding of CCL19/CCL21 to CCR7 activated signaling pathways in tumor cells, including PI3/Akt, MAPK/ERK and Jak/STAT, which enhanced the expression of VEGF-C and thus promoted lymphangiogenesis
Connecting the Dots: The Cerebral Lymphatic System as a Bridge Between the Central Nervous System and Peripheral System in Health and Disease. Hongxiang Zhao, et al. Aging Dis. 2024 Feb 1;15(1). PMC10796102, F4

The binding of CCL19/CCL21 to CCR7 activated signaling pathways in tumor cells, including PI3/Akt, MAPK/ERK and Jak/STAT, which enhanced the expression of VEGF-C and thus promoted lymphangiogenesis. Meanwhile, activation of the VEGF-C/VEGFR-3 signaling pathway can promote the release of CCL19 and CCL21 in lymph nodes. Furthermore, activation of the CCR7 chemokine axis can promote dendritic cell entry into the T cell compartment of lymph nodes, which enables specific recognition of CD80/CD86 on dendritic cells and CD28 on T cells. This activates T cells and promotes T cell infiltration into the tumour

Text mining of the figure suggests these Homo sapiens genes: CD28, CD86, CD80, CCL19, CCL21, CCR7, VEGFC
